A KEGG ortholog group

[Diseases]
- Syndromic disorder with short stature (H02481)

[Functional classification]
- KEGG Orthology (KO) > Brite Hierarchies > Protein families: genetic information processing > Spliceosome
- Spliceosome > Other splicing related proteins > Minor spliceosome components > Minor spliceosome associated proteins

This ortholog is cysteine-rich PDZ-binding protein.
KEGG ortholog K24826
Symbol: CRIPT

[Genes in model organisms]
- Homo sapiens (human): CRIPT
- Mus musculus (house mouse): Cript
- Drosophila melanogaster (fruit fly): CG4537
- Caenorhabditis elegans (nematode): C36B1.14
- Arabidopsis thaliana (thale cress): AT1G61780
- Rattus norvegicus (rat): Cript
- Danio rerio (zebrafish): cript
- Oryza sativa japonica (Japanese rice): 4344850

[References]
- Saro D et al. A thermodynamic ligand binding study of the third PDZ domain (PDZ3) from the mammalian neuronal protein PSD-95. Biochemistry 46:6340-52 (2007) doi:10.1021/bi062088k
